Regulon: spiA regulon
Organism: Corynebacterium glutamicum ATCC 13032
Source: Abasy Atlas
Regulator gene: cg1068

Activated targets (1):
- SpiA-WhcA: strong evidence
